# methylphosphonate hydroxylase
EC 1.14.11.71
Class: Oxidoreductases > Acting on paired donors, with incorporation or reduction of molecular oxygen > With 2-oxoglutarate as one donor, and incorporation of one atom of oxygen into each donor
Systematic name: methylphosphonate,2-oxoglutarate:oxygen oxidoreductase (1-hydroxylating)
Also called: phnY* (gene name)

Reaction:
  methylphosphonate + 2-oxoglutarate + O2 = hydroxymethylphosphonate + succinate + CO2

Reactions in KEGG:
  Methylphosphonate + 2-Oxoglutarate + Oxygen <=> Hydroxymethylphosphonate + Succinate + CO2 (R12452)

Substrates:
  methylphosphonate; 2-oxoglutarate; O2

Products:
  hydroxymethylphosphonate; succinate; CO2

Pathways:
  Phosphonate and phosphinate metabolism (map00440)

Comment:
  Requires iron(II). The enzyme, characterized from the marine bacterium Gimesia maris, participates in a methylphosphonate degradation pathway.

Orthologs:
  methylphosphonate hydroxylase (phnY, K23996)

History:
  EC 1.14.11.71 created 2019

References:
  Gama SR et al. An Oxidative Pathway for Microbial Utilization of Methylphosphonic Acid as a Phosphate Source. ACS Chem Biol 14:735-741 (2019) PMID:30810303
